Ubiquitination in tumor metabolism regulation
The role of ubiquitination in tumorigenesis and targeted drug discovery. Lu Deng, et al. Signal Transduct Target Ther. 2020;5:11. PMC7048745, F2

Ubiquitination in tumor metabolism regulation. a Ubiquitination in the mTORC1 signaling pathway. b Ubiquitination in the PTEN-AKT signaling pathway. c Ubiquitination of key transcription factors in cell metabolism regulation

Text mining of the figure suggests these Homo sapiens genes: IRS1, PDK1, FBXL12, SKP2, TRAF2, MLST8, OTUD7B, TRIM28, RICTOR, MTOR, DEPTOR, USP10, TBC1D7, TSC2, FBXW7, KLHL22, USP4, RNF152, PAM, HERC1, RHEB, PTEN, XIAP, TRAF6, WWP2, WWP1, CYLD, USP7, USP13, TTC3, OTUD3, PIAS1, SENP1, MDM2, TRIM24, USP37, USP36, SENP7, VHL, USP8, NPRL2
